# Cyanidin 3-O-glucoside + UDP-L-rhamnose <=> Cyanidin 3-O-rutinoside + UDP
KEGG reaction R06818

Equation
Cyanidin 3-O-glucoside + UDP-L-rhamnose <=> Cyanidin 3-O-rutinoside + UDP

Compounds
UDP (C00015, C9H14N2O12P2)
UDP-L-rhamnose (C02199, C15H24N2O16P2)
Cyanidin 3-O-glucoside (C08604, C21H21O11)
Cyanidin 3-O-rutinoside (C08620, C27H31O15)

Substrate-product pairs
UDP / UDP-L-rhamnose (RC00005)
Cyanidin 3-O-glucoside / Cyanidin 3-O-rutinoside (RC00059)

Pathways
Anthocyanin biosynthesis (map00942)

Enzymes
(EC 2.4.1.-)

Comment
UDP-rhamnose:anthocyanidin-3-glucoside rhamnosyltransferase
